# GALK1
Type: protein
Organism: Homo sapiens
Identifier: P51570
Protein name: Galactokinase

Targets:
1. GALK1 up-regulates the quantity of alpha-D-galactose 1-phosphate (small molecule) by chemical modification. PMID 12694189
2. GALK1 down-regulates the quantity of alpha-D-galactose (small molecule) by chemical modification. PMID 12694189